Regulated entity: RFPL4AL1
Type: protein
Organism: Homo sapiens
Identifier: F8VTS6
Protein name: Ret finger protein-like 4A-like protein 1

Curated causal relations that act on it:
Ub:E2 (complex: E2 conjugating enzyme, Ubiquitin) up-regulates the activity of RFPL4AL1 by ubiquitination.
  Evidence (PMID 34199813; Homo sapiens): The ubiquitination process is mediated sequentially by three classes of enzymes consisting of a Ub-activating enzyme E1, a Ub-conjugating enzyme E2, and a Ub ligase E3. Ub is first activated by E1 in an adenosine 5′-triphosphate (ATP)-dependent manner t